Text mining of the figure suggests these Homo sapiens genes: RHEB, MAP4K3, MTOR
Text mining of the figure suggests these Mus musculus genes: Rheb, Map4k3, Mtor

Caption: Activation of GCs suppresses myocellular protein synthesis via inhibiting mTOR and stimulating AMPK; leucine relieves GCs-induced inhibition on protein synthesis by evoking mTOR and suppressing AMPK pathway.
Paper: Leucine alleviates dexamethasone-induced suppression of muscle protein synthesis via synergy involvement of mTOR and AMPK pathways. Xiao J. Wang, et al. Biosci Rep. 2016 Jun;36(3):e00346. PMC5293580, F5
Pathway figure: Leucine alleviates dexamethasone-induced suppression of muscle protein synthesis via synergy involvement of mTOR and AMPK pathways
